Ortholog: amiloride-sensitive sodium channel subunit beta
KEGG ortholog K04825
Symbol: SCNN1B, ENACB

[Pathways]
  Taste transduction (map04742)
  Aldosterone-regulated sodium reabsorption (map04960)

[Diseases]
  Liddle syndrome (H00242)
  Renal tubular acidosis type 4 (H00243)
  Bronchiectasis with or without elevated sweat chloride (H00892)
  High blood pressure (H01633)
  Renal tubular acidosis (H02310)

[Functional classification]
  KEGG Orthology (KO) > Brite Hierarchies > Protein families: signaling and cellular processes > Ion channels
  Ion channels > Ligand-gated channels > Epithelial sodium channel (ENaC)

[Genes in model organisms]
  Homo sapiens (human): SCNN1B
  Mus musculus (house mouse): Scnn1b
  Rattus norvegicus (rat): Scnn1b

[Cross-references]
  GO: 0015280
  TC: 1.A.6.1.1

[References]
  Voilley N et al. Cloning, chromosomal localization, and physical linkage of the beta and gamma subunits (SCNN1B and SCNN1G) of the human epithelial amiloride-sensitive sodium channel. Genomics 28:560-5 (1995) PMID:7490094
